Pathway: erythritol degradation
Organism: Mesorhizobium japonicum (strain LMG 29417 / CECT 9101 / MAFF 303099) (Mesorhizobium loti (strain MAFF 303099))

Class: Carbohydrate metabolism

Member: L-erythrulose-1-phosphate isomerase, gene eryH (mlr7275), UniProt Q986N6, EC 5.3.1.33
  L-erythrulose 1-phosphate = D-erythrulose 4-phosphate [RHEA:49588]
  Location: Cytoplasm
  Evidence for the pathway: by similarity
